MNXR137373: Transport of fatty acids, extracellular

Reaction: tetradecanoyl-9-ene-acid (MNXM13003) [side 1] = tetradecanoyl-9-ene-acid (MNXM13003) [side 2]
Mass and charge balanced. Transport between compartments.
Compounds:
- tetradecanoyl-9-ene-acid (MNXM13003; seedM:cpd16829)

The same reaction in each source database:
- ModelSEED rxn13131 (Transport of fatty acids, extracellular; Transport of fatty acids; U2081): tetradecanoyl-9-ene-acid [outside] = tetradecanoyl-9-ene-acid [inside]
